AP2A2
Organism: Homo sapiens
Identifier: O94973
Protein name: AP-2 complex subunit alpha-2

Regulation collected from pathway and interaction resources:
Signalling regulators without a cited paper, each activates AP2A2: PPP2CA, PPP2R1A [Wang]
Binding partners, no direction known: AAGAB [HINT, HuRI, IntAct; PMID 33961781, 32296183]; AMPH [HINT, HPRD; PMID 33961781, 9280305, 10748223, 8552632, 9195986]; AP2B1 [HINT, HPRD, SPIKE; PMID 12086608, 33961781, 35271311, 16189514]; AP2S1 [HINT, Wang; PMID 33961781, 35271311]; CLTC [HINT, Lit-BM-17; PMID 17052248, 9280305, 26496610]; DAB2 [BioGRID, LMPID; PMID 11247302]; EPS15 [HINT, HPRD; PMID 10809762, 26822536, 35271311, 8662627, 9049247]; HTT [HPRD, SPIKE; PMID 9700202, 16713569]; SHC1 [HPRD, SPIKE; PMID 8617812, 16713569]; SMAD1 [HPRD, SPIKE; PMID 15231748, 16189514]

Intercellular roles and location: intracellular, plasma membrane